Candidate Homo sapiens genes, from OCR of the figure and alias matching: NADK, NUDT9, PARG, NAPRT, MT-TA, NRK, PNP, NNMT
Candidate Mus musculus genes, from OCR of the figure and alias matching: Nadk, Nudt9, Parg, Naprt, mt-Ta, Nrk, nr, Pnp, Nnmt

Caption: Schematic representation of the NAD pathway model. Enzymes are subdivided into biosynthetic (green) and degrading enzymes (red). NAD key metabolites are circled, remaining substrates and products are indicated by reaction arrows. For further details and abbreviations see . (For interpretation of the references to color in this figure legend, the reader is referred to the web version of this article.)
Paper: Sequence divergence and diversity suggests ongoing functional diversification of vertebrate NAD metabolism. Toni I. Gossmann, et al. DNA Repair (Amst). 2014 Nov;23:39-48. PMC4248024, F1
Pathway figure: The NAD pathway model
